MNXR131287: cytosol alanyl aminopeptidase

Reaction: L-leucine + coumarin 120 = Leu-4-methylcoumaryl-7-amide + H2O
Not balanced or not checked.
EC numbers: 3.4.11; 3.4.11.14 (cytosol alanyl aminopeptidase); 3.4.11.2 (membrane alanyl aminopeptidase)

The same reaction in each source database:
- SABIO-RK 12396: H2O + Leu-4-methylcoumaryl-7-amide = L-Leucine + NH2Mec
